Curated chemical-gene interactions, Comparative Toxicogenomics Database
Organism: Equus caballus

Effects on cell and tissue processes:
- the compound inhibits the reaction [Tetradecanoylphorbol Acetate results in increased reactive oxygen species metabolic process], in Neutrophils (PMID 24060682)

Compound: protocatechuic acid (MeSH C009091)
